Ovatifolin
KEGG compound C09522

[Properties]
- Formula: C17H22O5
- Exact mass: 306.1467
- Mol weight: 306.35

[Classification]
- Phytochemical compounds > Terpenoids > Sesquiterpenoids (C15) > Germacrenes

[Cross-references]
- CAS: 50886-56-1
- PubChem: 11713
- ChEBI: 7806
- KNApSAcK: C00003343
- J-GLOBAL: J10.253I
